Reactions recorded in ECMDB (Escherichia coli K-12 MG1655)

PE(19:iso/19:iso) + PG(15:0/16:1) => CL(16:1(9Z)/15:0cyclo/19:0cycv8c/19:0cycv8c) + Ethanolamine (PW_R004386)
PG(14:0/14:0) + PE(16:0/16:1(9Z)) => Ethanolamine + CL(16:1(9Z)/16:0/14:0/14:0) (PW_R004387)
PG(16:0/16:0) + PE(14:0/16:1(9Z)) => Ethanolamine + CL(16:1(9Z)/16:0/14:0/16:0) (PW_R004390)
PG(16:1(9Z)/16:1(9Z)) + PE(14:0/16:0) => CL(16:1(9Z)/16:0/14:0/16:1(9Z)) + Ethanolamine (PW_R004392)
PG(16:0/16:0) + PE(14:0/16:1(9Z)) => CL(16:1(9Z)/16:0/16:0/14:0) + Ethanolamine (PW_R004394)
PG(16:0/16:0) + PE(16:1(9Z)/17:0) => Ethanolamine + CL(16:1(9Z)/16:0/16:0/17:0cycw7c) (PW_R004395)
PG(16:0/16:0) + PE(16:1(9Z)/18:1(9Z)) => CL(16:1(9Z)/16:0/16:0/18:1(9Z)) + Ethanolamine (PW_R004396)
PE(16:1(9Z)/19:iso) + PG(16:0/16:0) => CL(16:1(9Z)/16:0/16:0/19:0cycv8c) + Ethanolamine (PW_R004398)
Farnesyl pyrophosphate + Water + Heme => Heme O + Pyrophosphate (R07411; PMID 21988831)
PE(19:0/16:0) + PG(14:0/14:0) => Ethanolamine + CL(17:0cycw7c/19:0cycv8c/17:0cycw7c/14:0) (PW_R004399)
PG(16:1(9Z)/16:1(9Z)) + PE(14:0/16:0) => CL(16:1(9Z)/16:0/16:1(9Z)/14:0) + Ethanolamine (PW_R004400)
PE(17:0/16:0) + PG(16:0/16:0) => Ethanolamine + CL(17:0cycw7c/19:0cycv8c/19:0cycv8c/14:0) (PW_R004402)
PE(16:1(9Z)/16:1(9Z)) + PG(16:0/16:0) => Ethanolamine + CL(16:1(9Z)/16:0/16:1(9Z)/16:0) (PW_R004403)
PE(16:1(9Z)/16:0) + PG(16:1(9Z)/16:1(9Z)) => Ethanolamine + CL(16:1(9Z)/16:0/16:1(9Z)/16:1(9Z)) (PW_R004407)
PG(16:1(9Z)/16:1(9Z)) + PE(15:0/17:0cycw7c) => Ethanolamine + CL(16:1(9Z)/16:0/16:1(9Z)/17:0cycw7c) (PW_R004409)
PG(16:1(9Z)/16:1(9Z)) + PE(16:0/18:1(9Z)) => Ethanolamine + CL(16:1(9Z)/16:0/16:1(9Z)/18:1(9Z)) (PW_R004410)
PG(16:1(9Z)/16:1(9Z)) + PE(16:0/19:0cycw8c) => CL(16:1(9Z)/16:0/16:1(9Z)/19:0cycv8c) + Ethanolamine (PW_R004411)
PG(16:0/16:0) + PE(16:1(9Z)/17:0) => Ethanolamine + CL(16:1(9Z)/16:0/17:0cycw7c/16:0) (PW_R004413)
PE(17:0/14:0) + PG(14:0/14:0) => Ethanolamine + CL(18:1(9Z)/14:0/17:0cycw7c/14:0) (PW_R004414)
PG(16:1(9Z)/16:1(9Z)) + PE(15:0/17:0cycw7c) => CL(16:1(9Z)/16:0/17:0cycw7c/16:1(9Z)) + Ethanolamine (PW_R004415)
PE(17:0cycw7c/17:0cycw7c) + PG(16:1(9Z)/16:0) => Ethanolamine + CL(16:1(9Z)/16:0/17:0cycw7c/17:0cycw7c) (PW_R004417)
PG(16:0/16:0) + PE(16:1(9Z)/18:1(9Z)) => Ethanolamine + CL(16:1(9Z)/16:0/18:1(9Z)/16:0) (PW_R004419)
PG(16:1(9Z)/16:1(9Z)) + PE(16:0/18:1(9Z)) => CL(16:1(9Z)/16:0/18:1(9Z)/16:1(9Z)) + Ethanolamine (PW_R004421)
PG(18:1(9Z)/18:1(9Z)) + PE(16:0/16:1(9Z)) => Ethanolamine + CL(16:1(9Z)/16:0/18:1(9Z)/18:1(9Z)) (PW_R004422)
PE(16:1(9Z)/19:iso) + PG(16:0/16:0) => Ethanolamine + CL(16:1(9Z)/16:0/19:0cycv8c/16:0) (PW_R004424)
PG(16:1(9Z)/16:1(9Z)) + PE(16:0/19:0cycw8c) => Ethanolamine + CL(16:1(9Z)/16:0/19:0cycv8c/16:1(9Z)) (PW_R004426)
PE(19:iso/19:iso) + PG(16:1(9Z)/16:0) => Ethanolamine + CL(16:1(9Z)/16:0/19:0cycv8c/16:1(9Z)) (PW_R004428)
PG(14:0/14:0) + PE(16:1(9Z)/16:1(9Z)) => Ethanolamine + CL(16:1(9Z)/16:1(9Z)/14:0/14:0) (PW_R004430)
PG(16:1(9Z)/16:1(9Z)) + PE(15:0cyclo/14:0(3-OH)) => Ethanolamine + CL(16:1(9Z)/16:1(9Z)/14:0/15:0cyclo) (PW_R004431)
PG(16:1(9Z)/16:1(9Z)) + PE(16:0/14:0) => Ethanolamine + CL(16:1(9Z)/16:1(9Z)/14:0/16:0) (PW_R004432)
PG(16:1(9Z)/16:1(9Z)) + PE(14:0/16:1(9Z)) => Ethanolamine + CL(16:1(9Z)/16:1(9Z)/14:0/16:1(9Z)) (PW_R004434)
PE(19:0/16:0) + PG(14:0/14:0) => Ethanolamine + CL(18:1(9Z)/15:0cyclo/16:0/18:1(9Z)) (PW_R004436)
PE(14:0/17:0cycw7c) + PG(16:1(9Z)/16:1(9Z)) => CL(16:1(9Z)/16:1(9Z)/14:0/17:0cycw7c) + Ethanolamine (PW_R004437)
PG(16:1(9Z)/16:1(9Z)) + PE(14:0/18:1(9Z)) => Ethanolamine + CL(16:1(9Z)/16:1(9Z)/14:0/18:1(9Z)) (PW_R004440)
PG(16:1(9Z)/16:1(9Z)) + PE(14:0/19:iso) => Ethanolamine + CL(16:1(9Z)/16:1(9Z)/14:0/19:0cycv8c) (PW_R004442)
PG(16:1(9Z)/16:1(9Z)) + PE(14:0/16:1(9Z)) => CL(16:1(9Z)/16:1(9Z)/16:1(9Z)/14:0) + Ethanolamine (PW_R004444)
PG(16:1(9Z)/16:1(9Z)) + PE(16:1(9Z)/17:0) => CL(16:1(9Z)/16:1(9Z)/16:1(9Z)/17:0cycw7c) + Ethanolamine (PW_R004446)
PG(16:1(9Z)/16:1(9Z)) + PE(16:1(9Z)/18:1(9Z)) => Ethanolamine + CL(16:1(9Z)/16:1(9Z)/16:1(9Z)/18:1(9Z)) (PW_R004447)
PG(16:1(9Z)/16:1(9Z)) + PE(16:1(9Z)/19:iso) => CL(16:1(9Z)/16:1(9Z)/16:1(9Z)/19:0cycv8c) + Ethanolamine (PW_R004449)
PG(16:1(9Z)/16:1(9Z)) + PE(14:0/17:0cycw7c) => CL(16:1(9Z)/16:1(9Z)/17:0cycw7c/14:0) + Ethanolamine (PW_R004453)
PG(16:1(9Z)/16:1(9Z)) + PE(15:0/17:0cycw7c) => Ethanolamine + CL(16:1(9Z)/16:1(9Z)/17:0cycw7c/15:0cyclo) (PW_R004454)
PE(17:0/16:0) + PG(16:0/16:0) => Ethanolamine + CL(18:1(9Z)/15:0cyclo/18:1(9Z)/18:1(9Z)) (PW_R004455)
PG(16:1(9Z)/16:1(9Z)) + PG(16:0/17:0cycw7c) => Ethanolamine + CL(16:1(9Z)/16:1(9Z)/17:0cycw7c/16:0) (PW_R004456)
PG(16:1(9Z)/16:1(9Z)) + PE(15:0/17:0cycw7c) => Ethanolamine + CL(16:1(9Z)/16:1(9Z)/17:0cycw7c/16:0) (PW_R004457)
PG(16:1(9Z)/16:1(9Z)) + PE(16:1(9Z)/17:0) => CL(16:1(9Z)/16:1(9Z)/17:0cycw7c/16:1(9Z)) + Ethanolamine (PW_R004460)
PG(16:1(9Z)/16:1(9Z)) + PE(17:0cycw7c/17:0cycw7c) => CL(16:1(9Z)/16:1(9Z)/17:0cycw7c/17:0cycw7c) + Ethanolamine (PW_R004461)
PG(16:1(9Z)/16:1(9Z)) + PE(17:0/18:1(11Z)) => CL(16:1(9Z)/16:1(9Z)/17:0cycw7c/18:1(9Z)) + Ethanolamine (PW_R004462)
PG(16:1(9Z)/16:1(9Z)) + PE(17:0cycw7c/19:iso) => Ethanolamine + CL(16:1(9Z)/16:1(9Z)/17:0cycw7c/19:0cycv8c) (PW_R004463)
Adenosine triphosphate + 7-Deaza-7-carboxyguanine + Ammonium => ADP + Hydrogen ion + Water + Phosphate + 7-Cyano-7-carbaguanine (PMID 21988831)
PG(16:1(9Z)/16:1(9Z)) + PE(14:0/18:1(9Z)) => Ethanolamine + CL(16:1(9Z)/16:1(9Z)/18:1(9Z)/14:0) (PW_R004464)
PG(16:1(9Z)/16:1(9Z)) + PE(18:1(9Z)/15:0) => CL(16:1(9Z)/16:1(9Z)/18:1(9Z)/15:0cyclo) + Ethanolamine (PW_R004465)
PG(16:1(9Z)/16:1(9Z)) + PE(16:0/18:1(9Z)) => CL(16:1(9Z)/16:1(9Z)/18:1(9Z)/16:0) + Ethanolamine (PW_R004466)
PG(16:1(9Z)/16:1(9Z)) + PE(16:1(9Z)/18:1(9Z)) => CL(16:1(9Z)/16:1(9Z)/18:1(9Z)/16:1(9Z)) + Ethanolamine (PW_R004467)
PG(16:1(9Z)/16:1(9Z)) + PE(17:0/18:1(11Z)) => Ethanolamine + CL(16:1(9Z)/16:1(9Z)/18:1(9Z)/17:0cycw7c) (PW_R004468)
PG(16:1(9Z)/16:1(9Z)) + PE(18:1(9Z)/18:1(9Z)) => Ethanolamine + CL(16:1(9Z)/16:1(9Z)/18:1(9Z)/18:1(9Z)) (PW_R004469)
PG(16:1(9Z)/16:1(9Z)) + PE(18:1(9Z)/19:iso) => CL(16:1(9Z)/16:1(9Z)/18:1(9Z)/19:0cycv8c) + Ethanolamine (PW_R004470)
PG(16:1(9Z)/16:1(9Z)) + PE(14:0/19:iso) => Ethanolamine + CL(16:1(9Z)/16:1(9Z)/19:0cycv8c/14:0) (PW_R004471)
PG(16:1(9Z)/16:1(9Z)) + PS(15:0/19:iso) => Ethanolamine + CL(16:1(9Z)/16:1(9Z)/19:0cycv8c/15:0cyclo) (PW_R004472)
Water + Octanoyl-CoA => Coenzyme A + Hydrogen ion + Caprylic acid (PMID 21988831)
PG(16:1(9Z)/16:1(9Z)) + PE(16:0/19:0cycw8c) => Ethanolamine + CL(16:1(9Z)/16:1(9Z)/19:0cycv8c/16:0) (PW_R004474)